GPR63: innate immunity interactions
Curated in InnateDB. Organism: Homo sapiens.

- EGR1 interacts with GPR63 (physical association; GPR63 dna). chromatin immunoprecipitation assay, prostate cancer cell line, PMID 19032775